L-valine biosynthesis in Francisella tularensis subsp. tularensis (strain SCHU S4 / Schu 4)

Class: Amino-acid biosynthesis

Sub-pathway: L-valine from pyruvate
Step 3 of 4: Dihydroxy-acid dehydratase, gene ilvD (FTT_0640), UniProt Q5NH32, EC 4.2.1.9
  (2R)-2,3-dihydroxy-3-methylbutanoate => 3-methyl-2-oxobutanoate + H2O [RHEA:24809]
  (2R,3R)-2,3-dihydroxy-3-methylpentanoate => (S)-3-methyl-2-oxopentanoate + H2O [RHEA:27694]
  Cofactors: [2Fe-2S] cluster, Mg(2+)
  Function: Functions in the biosynthesis of branched-chain amino acids. Catalyzes the dehydration of (2R,3R)-2,3-dihydroxy-3-methylpentanoate (2,3-dihydroxy-3-methylvalerate) into 2-oxo-3-methylpentanoate (2-oxo-3-methylvalerate) and of (2R)-2,3-dihydroxy-3-methylbutanoate (2,3-dihydroxyisovalerate) into 2-oxo-3-methylbutanoate (2-oxoisovalerate), the penultimate precursor to L-isoleucine and L-valine, respectively.
  Evidence for the pathway: by sequence model
